Reaction: a 1-acyl-2-(5Z,8Z,11Z,14Z)-eicosatetraenoyl-sn-glycero-3-phosphate + H2O = 2-(5Z,8Z,11Z,14Z-eicosatetraenoyl)-sn-glycero-3-phosphate + a fatty acid
Not balanced or not checked.
Compounds:
- a 1-acyl-2-(5Z,8Z,11Z,14Z)-eicosatetraenoyl-sn-glycero-3-phosphate (MNXM150002; chebi:74922), C24H36O8P*, charge -2, SMILES [*]C(=O)OC[C@H](COP(=O)([O-])[O-])OC(=O)CCC/C=C\C/C=C\C/C=C\C/C=C\CCCCC
- H2O (WATER; mnx:WATER), H2O, charge 0, SMILES [H]O[H]
- 2-(5Z,8Z,11Z,14Z-eicosatetraenoyl)-sn-glycero-3-phosphate (MNXM734173; chebi:78209), C23H37O7P, charge -2, SMILES CCCCC/C=C\C/C=C\C/C=C\C/C=C\CCCC(=O)O[C@H](CO)COP(=O)([O-])[O-]
- a fatty acid (MNXM739618; metacycM:Fatty-Acids), CO2*, charge -1, SMILES [*]C(=O)[O-]

The same reaction in each source database:
- MetaCyc: a 1-acyl-2-arachidonoyl-sn-glycerol 3-phosphate + H2O => 2-arachidonoyl-sn-glycerol 3-phosphate + a fatty acid + H+

Names: phospholipid sn-1 acylhydrolase
EC numbers: 3.1.1.118 (phospholipid sn-1 acylhydrolase)
Source identifiers: MetaCyc RXN-20530
MetaNetX MNXR164883
